Reaction catalysed:
- all-trans-violaxanthin + 2 L-ascorbate = all-trans-zeaxanthin + 2 L-dehydroascorbate + 2 H2O
Rhea reactions: all-trans-violaxanthin + 2 L-ascorbate = all-trans-zeaxanthin + 2 L-dehydroascorbate + 2 H2O (RHEA:32371)

Swiss-Prot proteins (4 in 4 organisms):
- Arabidopsis thaliana (Mouse-ear cress): VDE1 (Q39249)
- Lactuca sativa (Garden lettuce): VDE1 (Q40251)
- Nicotiana tabacum (Common tobacco): VDE1 (Q40593)
- Spinacia oleracea (Spinach): VDE1 (Q9SM43)

This is EC 1.23.5.1, violaxanthin de-epoxidase.
Other names: VDE
Class: Oxidoreductases (EC 1.-.-.-) > Reducing C-O-C group as acceptor (EC 1.23.-.-) > With a quinone or similar compound as acceptor (EC 1.23.5.-)
Comments:
- Along with EC 1.14.15.21, this enzyme forms part of the xanthophyll (or violaxanthin) cycle for controlling the concentration of zeaxanthin in chloroplasts.
- It is activated by a low pH of the thylakoid lumen (produced by high light intensity).
- Zeaxanthin induces the dissipation of excitation energy in the chlorophyll of the light-harvesting protein complex of photosystem II.
- In higher plants the enzyme reacts with all-trans-diepoxides, such as violaxanthin, and all-trans-monoepoxides, but in the alga Mantoniella squamata, only the diepoxides are good substrates.
- Formerly EC 1.10.99.3.
